A biochemical reaction

## Equation
Protein N(omega)-phospho-L-arginine + H2O <=> Protein-L-arginine + Orthophosphate

## Compounds
- H2O (C00001, H2O)
- Orthophosphate (C00009, H3PO4)
- Protein-L-arginine (C00613, C7H13N5O2R2)
- Protein N(omega)-phospho-L-arginine (C21101, C7H14N5O5PR2)

## Substrate-product pairs
- Protein-L-arginine / Protein N(omega)-phospho-L-arginine (RC00203)

The reaction described above: [protein]-N(omega)-phospho-L-arginine phosphohydrolase
KEGG reaction R11095

## Enzymes
- protein arginine phosphatase (EC 3.9.1.2)
